Organism: Homo sapiens
Source: HPA subcellular, main location

Members (10):
- ASCC2, C4orf36, DOK6, GIT1, ITGAV, LDB3, LPP, TES, TLN1, TLN2

Category: Cytosol;Focal adhesion sites